Qing Ye Dan
Rattus norvegicus, Comparative Toxicogenomics Database, MeSH C587274

Interactions in context:
- Qing Ye Dan inhibits the reaction [Testosterone results in increased secretion of ACP3 protein] (PMID 27866977)
- Qing Ye Dan inhibits the reaction [Cadmium Chloride results in increased expression of ACTA2 protein] (PMID 28992620)
- Qing Ye Dan inhibits the reaction [Testosterone results in increased expression of ACTA2 mRNA] (PMID 27866977)
- Qing Ye Dan inhibits the reaction [Testosterone results in increased expression of AR protein] (PMID 27866977)
- Qing Ye Dan inhibits the reaction [Testosterone results in decreased expression of BAX protein] (PMID 27866977)
- Qing Ye Dan inhibits the reaction [Cadmium Chloride results in decreased expression of BCL2 protein] (PMID 28992620)
- Qing Ye Dan inhibits the reaction [Testosterone results in increased expression of BCL2 protein] (PMID 27866977)
- Qing Ye Dan inhibits the reaction [Testosterone results in decreased activity of CAT protein] (PMID 27866977)
- Qing Ye Dan inhibits the reaction [Cadmium Chloride results in decreased expression of CDH1 protein] (PMID 28992620)
- Qing Ye Dan inhibits the reaction [Testosterone results in decreased expression of CDH1 mRNA] (PMID 27866977)
- Qing Ye Dan inhibits the reaction [Testosterone results in increased expression of EGF protein] (PMID 27866977)
- Qing Ye Dan inhibits the reaction [Testosterone results in increased expression of ESR1 protein] (PMID 27866977)
- Qing Ye Dan inhibits the reaction [Testosterone results in decreased expression of ESR2 protein] (PMID 27866977)
- Qing Ye Dan inhibits the reaction [Testosterone results in increased expression of FGF2 protein] (PMID 27866977)
- Qing Ye Dan inhibits the reaction [Cadmium Chloride results in increased expression of FN1 protein] (PMID 28992620)
- Qing Ye Dan inhibits the reaction [Testosterone results in increased expression of HIF1A protein] (PMID 27866977)
- Qing Ye Dan inhibits the reaction [Cadmium Chloride results in decreased expression of HMOX1 protein] (PMID 28992620)
- Qing Ye Dan inhibits the reaction [Cadmium Chloride results in increased expression of IL1B protein] (PMID 28992620)
- Qing Ye Dan inhibits the reaction [Cadmium Chloride results in increased expression of IL6 protein] (PMID 28992620)
- Qing Ye Dan inhibits the reaction [Cadmium Chloride affects the localization of NFE2L2 protein] (PMID 28992620)
- Qing Ye Dan inhibits the reaction [Testosterone results in increased expression of NOS2 protein] (PMID 27866977)
- Qing Ye Dan inhibits the reaction [Testosterone results in increased expression of PCNA protein] (PMID 27866977)
- Qing Ye Dan inhibits the reaction [Testosterone results in increased expression of PTGS2 protein] (PMID 27866977)
- Qing Ye Dan inhibits the reaction [Cadmium Chloride results in increased phosphorylation of SMAD2 protein] (PMID 28992620)
- Qing Ye Dan inhibits the reaction [Cadmium Chloride results in increased phosphorylation of SMAD3 protein] (PMID 28992620)
- Qing Ye Dan inhibits the reaction [Cadmium Chloride results in decreased expression of SMAD7 protein] (PMID 28992620)
- Qing Ye Dan inhibits the reaction [Cadmium Chloride results in increased expression of TGFB1 protein] (PMID 28992620)
- Qing Ye Dan inhibits the reaction [Cadmium Chloride results in increased expression of TGFBR1 protein] (PMID 28992620)
- Qing Ye Dan inhibits the reaction [Cadmium Chloride results in increased expression of TNF protein] (PMID 28992620)
- Qing Ye Dan inhibits the reaction [Testosterone results in increased expression of TWIST1 mRNA] (PMID 27866977)
- Qing Ye Dan inhibits the reaction [Cadmium Chloride results in increased expression of VIM protein] (PMID 28992620)
- Qing Ye Dan inhibits the reaction [Testosterone results in increased expression of VIM mRNA] (PMID 27866977)

Effects on cell and tissue processes:
- Qing Ye Dan inhibits the reaction [Cadmium Chloride results in decreased cell redox homeostasis], in Prostate (PMID 28992620)
- Qing Ye Dan inhibits the reaction [Testosterone results in decreased cell redox homeostasis], in Prostate (PMID 27866977)
- Qing Ye Dan inhibits the reaction [[Testosterone results in decreased cell redox homeostasis] which results in decreased abundance of Antioxidants], in Prostate (PMID 27866977)
- Qing Ye Dan inhibits the reaction [[Testosterone results in decreased cell redox homeostasis] which results in decreased abundance of Sulfhydryl Compounds], in Prostate (PMID 27866977)
- Qing Ye Dan inhibits the reaction [Cadmium Chloride results in decreased cellular nitric oxide homeostasis], in Prostate (PMID 28992620)
- Qing Ye Dan inhibits the reaction [Testosterone affects glutathione metabolic process], in Prostate (PMID 27866977)
- Qing Ye Dan inhibits the reaction [[Testosterone affects glutathione metabolic process] which results in decreased abundance of Glutathione], in Prostate (PMID 27866977)
- Qing Ye Dan inhibits the reaction [[Testosterone affects glutathione metabolic process] which results in increased abundance of Glutathione Disulfide], in Prostate (PMID 27866977)
- Qing Ye Dan inhibits the reaction [Testosterone results in increased lipid oxidation], in Prostate (PMID 27866977)
- Qing Ye Dan inhibits the reaction [[Testosterone results in increased lipid oxidation] which results in increased abundance of Malondialdehyde], in Prostate (PMID 27866977)
- Qing Ye Dan inhibits the reaction [Cadmium Chloride results in decreased positive regulation of catalase activity], in Prostate (PMID 28992620)
- Qing Ye Dan inhibits the reaction [Testosterone results in increased positive regulation of collagen biosynthetic process], in Prostate (PMID 27866977)
- Qing Ye Dan inhibits the reaction [Cadmium Chloride results in increased positive regulation of epithelial to mesenchymal transition], in Prostate (PMID 28992620)
- Qing Ye Dan inhibits the reaction [Testosterone results in increased positive regulation of epithelial to mesenchymal transition], in Prostate (PMID 27866977)
- Qing Ye Dan inhibits the reaction [Cadmium Chloride results in decreased positive regulation of glutathione peroxidase activity], in Prostate (PMID 28992620)
- Qing Ye Dan inhibits the reaction [Testosterone results in decreased positive regulation of glutathione peroxidase activity], in Prostate (PMID 27866977)
- Qing Ye Dan inhibits the reaction [Cadmium Chloride results in increased positive regulation of inflammatory response], in Prostate (PMID 28992620)
- Qing Ye Dan inhibits the reaction [Testosterone results in increased positive regulation of nitric oxide biosynthetic process], in Prostate (PMID 27866977)
- Qing Ye Dan inhibits the reaction [Cadmium Chloride results in decreased positive regulation of superoxide dismutase activity], in Prostate (PMID 28992620)
- Qing Ye Dan inhibits the reaction [Testosterone results in decreased positive regulation of superoxide dismutase activity], in Prostate (PMID 27866977)
